One subsystem of Casini2022 - genome scale metabolic model (iMTD22IC) of Methanothermobacter thermautotrophicus Delta H (BioModels MODEL2211290001), a genome-scale metabolic model of Methanothermobacter thermautotrophicus str. Delta H: 2 reactions and 1 gene.

- 2 geranylgeranyl diphosphate -> Diphosphate + Prephytoene diphosphate + Intracellular proton, H+_c in the cytosol. Geranylgeranyl-diphosphate geranylgeranyl-diphosphate geranylgeranyltransferase (EC 2.5.1.32), encoded by ISG35_08665.
- Prephytoene diphosphate -> Diphosphate + 15-cis-Phytoene, Phytoene + Intracellular proton, H+_c in the cytosol. Prephytoene diphosphate geranylgeranyl-diphosphategeranylgeranyltransferase (EC 2.5.1.32), encoded by ISG35_08665.

Subsystem: Carotenoid Biosynthesis